enviPath rule bt0231-1871.1: 2-Hydroxy-2,4-diene derivative > 2-Oxo-3-ene derivative

[H][#8:1]\[#6:2]=[#6:3]\[#6:4]=[#6:5]>>[#6:5]\[#6:4]=[#6:3]/[#6:2]=[O:1]
[H][#8:1]\[#6:2]=[#6:3]\[#6:4]=[#6:5]
[#6:5]\[#6:4]=[#6:3]/[#6:2]=[O:1]